Caption: Consequences of hypoxanthine deprivation on parasite metabolism, as captured in model simulations. These are most clearly delineated in model simulations of parasite metabolism during the first 24 h of hypoxanthine deprivation. The simulations indicated that the parasite supplies phosphoenolpyruvate (PEP) to synthesize chorismate, which is a precursor for ubiquinone synthesis as part of shikimate synthesis. PEP is also utilized to synthesize oxaloacetate (OAA), which in turn leads to enhanced porphyrin metabolism. The red arrows indicate the metabolic flow occurring under hypoxanthine-deprivation conditions. A dotted arrow indicates more than one reaction step. AKG, alpha-ketoglutarate; ETC, electron transport chain; FUM, fumarate; MAL, l-malate; nad, oxidized nicotinamide adenine dinucleotide; nadp, oxidized nicotinamide adenine dinucleotide phosphate; nadph, reduced nadp; PPP, pentose phosphate pathway; SUC, succinate; q8, ubiquinone
Paper: Short-term metabolic adjustments in Plasmodium falciparum counter hypoxanthine deprivation at the expense of long-term viability. Shivendra G. Tewari, et al. Malar J. 2019;18:86. PMC6423861, F8
Pathway figure: Consequences of hypoxanthine deprivation on parasite metabolism, as captured in model simulations
